MNXR161768: Phospholipid: diacylglycerol acyltransferase (14:0/14:0/16:1(9Z))

Reaction: 1-20:5(5Z,8Z,11Z,14Z,17Z)-2-lysophosphatidylethanolamine + Triacylglycerol (14:0/14:0/16:1(9Z)) = Phosphatidylethanolamine(20:5(5Z,8Z,11Z,14Z,17Z)/16:1(9Z)) + 1,2 ditetradecanoylglycerol
Not balanced or not checked.
Compounds:
- 1-20:5(5Z,8Z,11Z,14Z,17Z)-2-lysophosphatidylethanolamine (MNXM1091657; biggM:1agpe205)
- Triacylglycerol (14:0/14:0/16:1(9Z)) (MNXM1094158; biggM:tag1401401619Z)
- Phosphatidylethanolamine(20:5(5Z,8Z,11Z,14Z,17Z)/16:1(9Z)) (MNXM1093901; biggM:pe205n31619Z)
- 1,2 ditetradecanoylglycerol (MNXM2902; chebi:83320), C31H60O5, charge 0, SMILES CCCCCCCCCCCCCC(=O)OCC(CO)OC(=O)CCCCCCCCCCCCC

The same reaction in each source database:
- BiGG PLDAGAT_MYRS_MYRS_HDE_PE_14_c (Phospholipid: diacylglycerol acyltransferase (14:0/14:0/16:1(9Z))): 1-20:5(5Z,8Z,11Z,14Z,17Z)-2-lysophosphatidylethanolamine + Triacylglycerol (14:0/14:0/16:1(9Z)) = 1,2-Diacyl-sn-glycerol (ditetradecanoyl, n-C14:0) + Phosphatidylethanolamine(20:5(5Z,8Z,11Z,14Z,17Z)/16:1(9Z))
